MNXR191218: D-Sorbitol 6-phosphate:NADP+ 1-oxidoreductase

Reaction: D-glucose 6-phosphate (MNXM1364111) + H(+) (MNXM1) + NADPH (MNXM738702) = NADP(+) (MNXM5) + D-mannitol 1-phosphate (MNXM90126)
Mass and charge balanced.
Compounds:
- D-glucose 6-phosphate (MNXM1364111; chebi:61548), C6H11O9P, charge -2, SMILES O=P([O-])([O-])OC[C@H]1OC(O)[C@H](O)[C@@H](O)[C@@H]1O
- H(+) (MNXM1; mnx:PROTON), H, charge 1, SMILES [H+]
- NADPH (MNXM738702; chebi:57783), C21H26N7O17P3, charge -4, SMILES NC(=O)C1=CN([C@@H]2O[C@H](COP(=O)([O-])OP(=O)([O-])OC[C@H]3O[C@@H](N4C=NC5=C4N=CN=C5N)[C@H](OP(=O)([O-])[O-])[C@@H]3O)[C@@H](O)[C@H]2O)C=CC1
- NADP(+) (MNXM5; chebi:58349), C21H25N7O17P3, charge -3, SMILES NC(=O)C1=CC=C[N+]([C@@H]2O[C@H](COP(=O)([O-])OP(=O)([O-])OC[C@H]3O[C@@H](N4C=NC5=C4N=CN=C5N)[C@H](OP(=O)([O-])[O-])[C@@H]3O)[C@@H](O)[C@H]2O)=C1
- D-mannitol 1-phosphate (MNXM90126; chebi:61381), C6H13O9P, charge -2, SMILES O=P([O-])([O-])OC[C@@H](O)[C@@H](O)[C@H](O)[C@H](O)CO
EC numbers: 1.1.1.200 (aldose-6-phosphate reductase (NADPH))

The same reaction in each source database:
- ModelSEED rxn00603 (D-Sorbitol 6-phosphate:NADP+ 1-oxidoreductase; R00834): NADP + D-glucitol 6-phosphate = NADPH + H+ + D-glucose-6-phosphate
- ModelSEED rxn44773: NADP + D-glucitol 6-phosphate = NADPH + H+ + D-glucose-6-phosphate
